Butyric Acid
Sus scrofa, Comparative Toxicogenomics Database, MeSH D020148

Effects on cell and tissue processes:
- [Sodium Glutamate affects short-chain fatty acid metabolic process] which results in increased abundance of Butyric Acid, in Colon (PMID 31360149)
